Data on one enzyme class from the literature (BRENDA) (part 2 of 5)

Jung, M.J.; Metcalf, B.W. Catalytic inhibition of gamma-aminobutyric acid - alpha-ketoglutarate transaminase of bacterial origin by 4-aminohex-5-ynoic acid, a substrate analog (1975), Biochem. Biophys. Res. Commun., 67, 301-306.
Organisms: Pseudomonas fluorescens
Substrates and products: 4-aminobutanoate + 2-oxoglutarate <=> 4-oxobutanoate + L-glutamate
Cofactors: pyridoxal 5'-phosphate
Inhibitors (-): 4-Aminohex-5-ynoic acid (irreversible, in vitro and in vivo, kinetics)

Park, J.; Osei, Y.D.; Churchich, J.E. Isolation and characterization of recombinant mitochondrial 4-aminobutyrate aminotransferase (1993), J. Biol. Chem., 268, 7636-7639.
Organisms: Sus scrofa
Substrates and products: 4-aminobutanoate + 2-oxoglutarate <=> 4-oxobutanoate + L-glutamate
Cofactors: pyridoxal 5'-phosphate
KM: 0.13-0.27 mM for 2-oxoglutarate; 1.1 mM for 4-aminobutanoate
Specific activity: 18.2 µmol/min/mg
Localisation: mitochondrion
Source tissue: brain
Cloning: brain cDNA, expressed in Escherichia coli strain BL21(DE3)pLysS transformed with expression vector pETG1.5
Purification: expressed in E. coli

Yonaha, K.; Suzuki, K.; Toyama, S. 4-Aminobutyrate:2-oxoglutarate aminotransferase of Streptomyces griseus: purification and properties (1985), Eur. J. Biochem., 146, 101-106.
Organisms: Streptomyces griseus
Substrates and products: 4-aminobutanoate + 2-oxoglutarate <=> 4-oxobutanoate + L-glutamate (best substrate); 5-aminopentanoate + 2-oxoglutarate -> L-glutamate + 5-oxopentanoate (transamination at 60% the rate of 4-aminobutanoate); 6-aminohexanoate + 2-oxoglutarate -> L-glutamate + 6-oxohexanoate (transamination at 29% the rate of 4-aminobutanoate); D-lysine + 2-oxoglutarate <=> L-glutamate + 5-aminopentanal (poor amino donor); DL-ornithine + 2-oxoglutarate -> L-glutamate + 4-methyl-2-oxopentanoate (poor amino donor)
Cofactors: pyridoxal 5'-phosphate (2 mol per mol enzyme)
Inhibitors (-): Aminooxyacetate; carbonyl reagents; Cu2+; D-cycloserine; D-penicillamine; gabaculine; HgCl2; hydrazine; hydroxylamine; monoiodoacetate; no inhibition by chelating agents, non-substrate L- or D-amino acids, metal ions; p-chloromercuribenzoate; phenylhydrazine; SH-group reagents
KM: 3.3 mM for 4-aminobutanoate (pH 8.0, 37°C); 8.3 mM for 2-oxoglutarate (pH 8.0, 37°C)
Specific activity: 9.64 µmol/min/mg
Localisation: soluble
Subunits: dimer (2 * 50000, SDS-PAGE); amino acid composition
Molecular weight: 50000 Da (2 * 50000, SDS-PAGE); 100000 Da (gel filtration)
pH optimum: 7.5-8.5
pH range: 5.5 (no activity below); 11 (and above, no activity)
Temperature optimum: 50 °C
Temperature range: 20-50 °C (linear increase, above 55°C rapid decrease)
pH stability: 6-10 (15 min stable, 37°C)
Thermal stability: pyridoxal phosphate protects against heat inactivation; 45 °C (up to, at least 10 min stable, pH 8); 50 °C (above, 10 min, inactivation); 50 °C (up to, stable); 60 °C (10 min stable in the presence of pyridoxal phosphate)

Tokunaga, M.; Nakano, Y.; Kitaoka, S. Subcellualr localization of the GABA-shunt enzymes in Euglena gracilis strain Z (1979), J. Protozool., 26, 471-473.
Organisms: Euglena gracilis, Euglena gracilis mutant
Natural substrates and products: 4-aminobutanoate + 2-oxoglutarate -> 4-oxobutanoate + L-glutamate (key-reaction of gamma-aminobutyrate(GABA)-shunt or bypass) [Euglena gracilis, Euglena gracilis mutant]
Substrates and products: 4-aminobutanoate + 2-oxoglutarate <=> 4-oxobutanoate + L-glutamate [Euglena gracilis, Euglena gracilis mutant]
Localisation: mitochondrion [Euglena gracilis]

Kaneko, M.; Kontani, Y.; Kikugawa, M.; Tamaki, N. Inhibition of D-3-aminoisobutyrate-pyruvate aminotransferase by 5-fluorouracil and alpha-fluoro-beta-alanine (1992), Biochim. Biophys. Acta, 1122, 45-49.
Organisms: Rattus norvegicus
Substrates and products: 4-aminobutanoate + 2-oxoglutarate <=> 4-oxobutanoate + L-glutamate; beta-alanine + 2-oxoglutarate <=> malonic semialdehyde + L-glutamate
Cofactors: pyridoxal 5'-phosphate
Inhibitors (-): 5-fluorouracil
Source tissue: liver

Cavallotti, D.; Artico, M.; De Santis, S.; Cavallotti, C. Occurrence of gamma-aminobutyric acid-transaminase activity in nerve fibers of human thymus (1999), Hum. Immunol., 60, 1072-1079.
Organisms: Homo sapiens
Source tissue: thymus biochemical and histochemical data to distribution, young to elderly men

Tunnicliff, G.; Crites, G.J. Chemical inactivation of bacterial GABA aminotransferase (1998), Biochem. Mol. Biol. Int., 46, 43-54.
Organisms: Pseudomonas fluorescens
Inhibitors (-): 4-amino-2-fluorobutanoate (reversible, competitive to 4-aminobutanoate); HgCl2 (24% inhibition at 0.05 mM, pyridoxal 5'-phosphate protects); p-chloromercuribenzoate
Ki: 0.44 mM for 4-amino-2-fluorobutanoate (pH 8.6, 37°C)

Wu, Y.; Wang, W.; Richerson, G.B. GABA transaminase inhibition induces spontaneous and enhances depolarization-evoked GABA efflux via reversal of the GABA transporter (2001), J. Neurosci., 21, 2630-2639.
Organisms: Rattus norvegicus
Inhibitors (-): vigabatrin gamma-vinyl GABA, anticonvulsant, induces spontaneous release of 4-aminobutanoate

Sung, B.K.; Kim, Y.T. Structural arrangement for functional requirements of brain recombinant 4-aminobutyrate aminotransferase (2000), J. Biochem. Mol. Biol., 33, 43-48.
Organisms: Sus scrofa
Subunits: More crosslinking with bifunctional sulfhydryl reagent DMDS at one mol per enzyme dimer

Cavalotti, C.; Artico, M.; De Santis, S. Occurence of GABA transaminase in the thymus gland of juvenile and aged rats (1999), Eur. J. Histochem., 43, 293-299.
Organisms: Rattus norvegicus
Source tissue: thymus mostly arteries and partly veins of, strong decrease of activity with age

Fu, M.; Nikolic, D.; Van Breemen, R.B.; Silverman, R.B. Mechanism of inactivation of gamma-aminobutyric acid aminotransferase by (S)-4-amino-4,5-dihydro-2-thiophenecarboxylic acid (1999), J. Am. Chem. Soc., 121, 7751-7759.
Organisms: Sus scrofa
Substrates and products: (S)-4-amino-4,5-dihydro-2-thiophenecarboxylic acid + 2-oxoglutarate -> 4-oxo-4,5-dihydro-2-thiophenecarboxylic acid + L-glutamate (mechanism-based inactivator that partly undergoes inactivation)
Inhibitors (-): (S)-4-amino-4,5-dihydro-2-thiophenecarboxylic acid (mechanism-based inactivator, reacts via aromatization mechanism); vigabatrin (mechanism)

Choi, S.; Storici, P.; Schirmer, T.; Silverman, R.B. Design of a conformationally restricted analogue of the antiepilepsy drug Vigabatrin that directs its mechanism of inactivation of gamma-aminobutyric acid aminotransferase (2002), J. Am. Chem. Soc., 124, 1620-1624.
Organisms: Sus scrofa
Inhibitors (-): cis-3-aminocyclohex-4-ene-1-carboxylic acid conformationally rigid analogue of vigabatrin, mechanism; vigabatrin

Jeon, S.G.; Bahn, J.H.; Jang, J.S.; Park, J.; Kwon, O.S.; Cho, S.W.; Choi, S.Y. Human brain GABA transaminase tissue distribution and molecular expression (2000), Eur. J. Biochem., 267, 5601-5607.
Organisms: Homo sapiens
Substrates and products: 4-aminobutanoate + 2-oxoglutarate -> 4-oxobutanoate + L-glutamate
Inhibitors (-): vigabatrin
Ki: 1 mM for vigabatrin (pH 8.4, 25°C)
KM: 0.11 mM for 2-oxoglutarate (25°C, pH 8.4); 1.27 mM for 4-aminobutanoate (25°C, pH 8.4)
Source tissue: brain

Storici, P.; Capitani, G.; De Biase, D.; Moser, M.; John, R.A.; Jansonius, J.N.; Schirmer, T. Crystal structure of GABA-aminotransferase, a target for antiepileptic drug therapy (1999), Biochemistry, 38, 8628-8634.
Organisms: Sus scrofa

Kontani, Y.; Sakata, S.F.; Matsuda, K.; Ohyama, T.; Sano, K.; Tamaki, N. The mature size of rat 4-aminobutyrate aminotransferase is different in liver and brain (1999), Eur. J. Biochem., 264, 218-222.
Organisms: Rattus norvegicus
Specific activity: 170 µmol/min/mg (pH 7.3, 37°C, liver enzyme); 260 µmol/min/mg (pH 7.3, 37°C, kidney enzyme); 600 µmol/min/mg (pH 7.3, 37°C, brain enzyme)
Subunits: dimer (2 * 53300, SDS-PAGE, brain enzyme, 2 * 52700, SDS-PAGE, liver enzyme)
Molecular weight: compared to liver enzyme, mature form of brain enzyme has an additional peptide at the N-terminus which may be cleaved by liver mitochondrial extract; 52700 Da (2 * 53300, SDS-PAGE, brain enzyme, 2 * 52700, SDS-PAGE, liver enzyme); 53300 Da (2 * 53300, SDS-PAGE, brain enzyme, 2 * 52700, SDS-PAGE, liver enzyme)

Qiu, J.; Pingsterhaus, J.M.; Silverman, R.B. Inhibition and substrate activity of conformationally rigid vigabatrin analogues with gamma-aminobutyric acid aminotransferase (1999), J. Med. Chem., 42, 4725-4728.
Organisms: Sus scrofa
Substrates and products: (1R,4S)-4-amino-2-cyclopentene-1-carboxylic acid + 2-oxoglutarate -> ? + L-glutamate (analogue of 4-aminobutanoate, vigabatrin); (4R)-4-amino-1-cyclopentene-1-carboxylic acid + 2-oxoglutarate -> 4-oxo-1-cyclopentene1-carboxylic acid + L-glutamate (analogue of 4-aminobutanoate, vigabatrin); DL-3-amino-1-cyclopentene-1-carboxylic acid + 2-oxoglutarate -> 3-oxo-1-cyclopentene-1-carboxylic acid + L-glutamate (analogue of 4-aminobutanoate, vigabatrin)
Inhibitors (-): (1R,4S)-4-amino-2-cyclopentene-1-carboxylic acid (analogue of 4-aminobutanoate, vigabatrin); (1S,4R)-4-amino-2-cyclopentene-1-carboxylic acid (analogue of 4-aminobutanoate, vigabatrin); (4R)-4-amino-1-cyclopentene-1-carboxylic acid (analogue of 4-aminobutanoate, vigabatrin); (4S)-4-amino-1-cyclopentene-1-carboxylic acid (analogue of 4-aminobutanoate, vigabatrin); DL-3-amino-1-cyclopentene-1-carboxylic acid (analogue of 4-aminobutanoate, vigabatrin); DL-trans-4-amino-2-cyclopentene-1-carboxylic acid (analogue of 4-aminobutanoate, vigabatrin)
Ki: 0.052 mM for (1R,4S)-4-amino-2-cyclopentene-1-carboxylic acid; 0.6 mM for DL-3-amino-1-cyclopentene-1-carboxylic acid; 1.2 mM for (4R)-4-amino-1-cyclopentene-1-carboxylic acid; 2.7 mM for (1S,4R)-4-amino-2-cyclopentene-1-carboxylic acid; 38 mM for DL-trans-4-amino-2-cyclopentene-1-carboxylic acid; 72 mM for (4S)-4-amino-1-cyclopentene-1-carboxylic acid
KM: 0.1 mM for (4R)-4-amino-1-cyclopentene-1-carboxylic acid; 1.6 mM for (4R)-4-amino-1-cyclopentene-1-carboxylic acid; 2.3 mM for DL-3-amino-1-cyclopentene-1-carboxylic acid
Source tissue: brain

Kontani, Y.; Kawasaki, S.; Kaneko, M.; Matsuda, K.; Sakata, S.F.; Tamaki, N. Inhibitory effect of ethanol administration on beta-alanine-2-oxoglutarate aminotransferase (GABA aminotransferase) in disulfiram-pretreated rats (1998), J. Nutr. Sci. Vitaminol., 44, 165-176.
Organisms: Rattus norvegicus
Inhibitors (-): ethanol in presence of disulfiram, i.e. N,N,NĀ’,NĀ’-tetraethylthiuram disulfide
Organism: weanling

Koo, Y.K.; Nandi, D.; Silverman, R.B. The multiple active enzyme species of gamma-aminobutyric acid aminotransferase are not isozymes (2000), Arch. Biochem. Biophys., 374, 248-254.
Organisms: Sus scrofa
Source tissue: brain
Subunits: three different enzyme species isolated are not isozymes but products of proteolysis differing by 3,7,12 residues, Na2EDTA inhibits N-terminal cleavage during preparation

Kim, Y.T.; Song, Y.H.; Churchich, J.E. Recombinant brain 4-aminobutyrate aminotransferases overexpression, purification, and identification of Lys-330 at the active site (1997), Biochim. Biophys. Acta, 1337, 248-256.
Organisms: Sus scrofa
Substrates and products: 4-aminobutanoate + 2-oxoglutarate -> 4-oxobutanoate + L-glutamate
Cofactors: pyridoxal 5'-phosphate (requirement, bound to lysine-residue 330)
Source tissue: brain
Variants: K330R (no catalytic activity, no pyridoxal 5'-phosphate covalently linked to protein)

Prell, J.; Boesten, B.; Poole, P.; Priefer, U.B. The Rhizobium leguminosarum bv. viciae VF39 gamma-aminobutyrate (GABA) aminotransferase gene (gabT) is induced by GABA and highly expressed in bacteroids (2002), Microbiology, 148, 615-623.
Organisms: Rhizobium leguminosarum bv. viciae, Rhizobium leguminosarum bv. viciae VF39
Natural substrates and products: 4-aminobutanoate + 2-oxoglutarate -> 4-oxobutanoate + L-glutamate (involved in 4-aminobutanoate metabolism via the GABA shunt pathway) [Rhizobium leguminosarum bv. viciae, Rhizobium leguminosarum bv. viciae VF39]
Substrates and products: 4-aminobutanoate + 2-oxoglutarate -> 4-oxobutanoate + L-glutamate [Rhizobium leguminosarum bv. viciae, Rhizobium leguminosarum bv. viciae VF39]

Schor, D.S.; Struys, E.A.; Hogema, B.M.; Gibson, K.M.; Jakobs, C. Development of a stable-isotope dilution assay for gamma-aminobutyric acid (GABA) transaminase in isolated leukocytes and evidence that GABA and beta-alanine transaminases are identical (2001), Clin. Chem., 47, 525-531.
Organisms: Homo sapiens
Reaction and mechanism: 4-aminobutanoate + 2-oxoglutarate = succinate semialdehyde + L-glutamate (gamma-aminobutyric acid transaminase and beta-alanine transaminase are identical)
Substrates and products: 4-aminobutanoate + 2-oxoglutarate -> 4-oxobutanoate + L-glutamate; beta-alanine + 2-oxoglutarate -> malonic semialdehyde + L-glutamate
KM: 1.7 mM for 4-aminobutanoate (pH 8.0, 37°C); 4.4 mM for beta-Alanine (pH 8.0, 37°C)
Specific activity: stable-isotope dilution assay
Source tissue: leukocyte

Van Cauwenberghe, O.R.; Shelp, B.J. Biochemical characterization of partially purified gaba:pyruvate transaminase from Nicotiana tabacum (1999), Phytochemistry, 52, 575-581.
Organisms: Nicotiana tabacum, Nicotiana tabacum Samsun N.N.
Substrates and products: 4-aminobutanoate + 2-oxoglutarate -> 4-oxobutanoate + L-glutamate (no substrate: 2-oxoglutarate) [Nicotiana tabacum, Nicotiana tabacum Samsun N.N.]; 4-aminobutanoate + pyruvate -> 4-oxobutanoate + alanine (not using 2-oxoglutarate) [Nicotiana tabacum, Nicotiana tabacum Samsun N.N.]
Inhibitors (-): Aminooxyacetate (80% inhibition at 2 mM) [Nicotiana tabacum]; gabaculine (80% inhibition at 2 mM) [Nicotiana tabacum]; Succinic semialdehyde [Nicotiana tabacum]
KM: 0.24 mM for pyruvate (pH 8.2) [Nicotiana tabacum]; 1.2 mM for 4-aminobutanoate (pH 8.2) [Nicotiana tabacum]
Localisation: mitochondrion [Nicotiana tabacum]
Purification: partial [Nicotiana tabacum]

Kang, T.C.; Park, S.K.; Bahn, J.H.; Chang, J.S.; Cho, S.W.; Choi, S.Y.; Won, M.H. Comparative studies on the GABA-transaminase immunoreactivity in rat and gerbil brains (2001), Mol. Cells, 11, 321-325.
Organisms: Meriones unguiculatus, Rattus norvegicus
Substrates and products: 4-aminobutanoate + 2-oxoglutarate -> 4-oxobutanoate + L-glutamate [Rattus norvegicus, Meriones unguiculatus]
Source tissue: brain (immunohistochemical study on distribution) [Rattus norvegicus, Meriones unguiculatus]
Subunits: x * 50000, SDS-PAGE [Rattus norvegicus, Meriones unguiculatus]
Molecular weight: 50000 Da (x * 50000, SDS-PAGE) [Rattus norvegicus, Meriones unguiculatus]

Sung, B.K.; Cho, J.J.; Kim, Y.T. Functional expression and characterization of C-terminal mutant of 4-aminobutyrate aminotransferase (1999), J. Biochem. Mol. Biol., 32, 181-188.
Organisms: Sus scrofa
Source tissue: brain
Variants: C-terminal mutant lacking 5 amino acids, no interference with kinetical parameters or functional properties but change in stability of dimeric structure at acidic pH

Jeon, S.G.; Bahn, J.H.; Jang, J.S.; Jang, S.H.; Lee, B.R.; Lee, K.S.; Park, J.; Kang, T.C.; Won, M.H.; Kim, H.B.; Kwo, O.S.; Cho, S.W.; Choi, S.Y. Molecular cloning and functional expression of bovine brain GABA transaminase (2001), Mol. Cells, 12, 91-96.
Organisms: Bos taurus
Substrates and products: 4-aminobutanoate + 2-oxoglutarate -> 4-oxobutanoate + L-glutamate
KM: 0.1 mM for alpha-ketoglutarate (pH 8.4, 25°C); 1 mM for 2-oxoglutarate (pH 8.4, 25°C)
Specific activity: 18 µmol/min/mg (pH 8.4, 25°C)
Source tissue: brain
Subunits: x * 52000, SDS-PAGE, x * 53950, deduced from gene sequence
Molecular weight: 52000 Da (x * 52000, SDS-PAGE, x * 53950, deduced from gene sequence); 53950 Da (x * 52000, SDS-PAGE, x * 53950, deduced from gene sequence)

Liu, W.; Peterson, P.E.; Carter, R.J.; Zhou, X.; Langston, J.A.; Fisher, A.J.; Toney, M.D. Crystal structures of unbound and aminooxyacetate-bound Escherichia coli gamma-aminobutyrate aminotransferase (2004), Biochemistry, 43, 10896-10905.
Organisms: Escherichia coli
Reaction and mechanism: 4-aminobutanoate + 2-oxoglutarate = succinate semialdehyde + L-glutamate (active site comparison with pig enzyme and with dialkylglycine decarboxylase)
Metals and ions: no iron-sulfur cluster
Inhibitors (-): Aminooxyacetate
Crystal structure: in complex with inhibitor aminooxyacetate

Storici, P.; Qiu, J.; Schirmer, T.; Silverman, R.B. Mechanistic crystallography. Mechanism of inactivation of gamma-aminobutyric acid aminotransferase by (1R,3S,4S)-3-amino-4-fluorocyclopentane-1-carboxylic acid as elucidated by crystallography (2004), Biochemistry, 43, 14057-14063.
Organisms: Sus scrofa
Metals and ions: Iron (iron-sulfur cluster)
Inhibitors (-): (1R,3S,4S)-3-amino-4-fluorocyclopentane-1-carboxylic acid (mechanism-based inactivation, adduct formed is derived from enamine mechanism)
Source tissue: liver
Crystal structure: in complex with mechanism-based inhibitor (1R,3S,4S)-3-amino-4-fluorocyclopentane-1-carboxylic acid

Liu, W.; Peterson, P.E.; Langston, J.A.; Jin, X.; Zhou, X.; Fisher, A.J.; Toney, M.D. Kinetic and crystallographic analysis of active site mutants of Escherichia coli gamma-aminobutyrate aminotransferase (2005), Biochemistry, 44, 2982-2992.
Organisms: Escherichia coli
Substrates and products: 4-aminobutanoate + 2-oxoglutarate -> 4-oxobutanoate + L-glutamate
Inhibitors (-): 2-oxoglutarate (substrate inhibition); Aminooxyacetate; Glutarate; Maleate; no substrate inhibition: 4-aminobutanoate; succinate
Ki: 0.24 mM for Aminooxyacetate; 0.62 mM for Aminooxyacetate (wild-type, pH 7.8, 25°C); 1.13 mM for Aminooxyacetate (mutant V241A, pH 7.8, 25°C); 3.9 mM for Maleate (wild-type, pH 7.8, 25°C); 19 mM for Glutarate (wild-type, pH 7.8, 25°C); 27 mM for succinate (wild-type, pH 7.8, 25°C); 46 mM for Maleate (mutant I50Q, pH 7.8, 25°C); 140 mM for Glutarate (mutant V241A, pH 7.8, 25°C); 197 mM for succinate (mutant I50Q, pH 7.8, 25°C); 233 mM for Glutarate (mutant I50Q, pH 7.8, 25°C); 720 mM for succinate (mutant V241A, pH 7.8, 25°C); 780 mM for Maleate (mutant V241A, pH 7.8, 25°C)
KM: 0.0021 mM for 2-oxoglutarate (mutant E211S, 25°C, pH 7.8); 0.063 mM for 2-oxoglutarate (mutant E211S/I50H/V80T, 25°C, pH 7.8); 0.13 mM for 2-oxoglutarate (mutant V241A, 25°C, pH 7.8); 0.72 mM for 2-oxoglutarate (mutant E211S/I50G/C77K, 25°C, pH 7.8); 0.78 mM for 2-oxoglutarate (mutant I50Q/G295Y, 25°C, pH 7.8); 1.07 mM for 2-oxoglutarate (wild-type, 25°C, pH 7.8); 4.7 mM for 4-aminobutanoate (mutant I50Q/G295Y, 25°C, pH 7.8); 5.8 mM for 4-aminobutanoate (wild-type, 25°C, pH 7.8); 5.9 mM for 4-aminobutanoate (mutant E211S/I50G/C77K, 25°C, pH 7.8); 30 mM for 4-aminobutanoate (mutant V241A, 25°C, pH 7.8); 46 mM for 2-oxoglutarate (mutant I50Q, 25°C, pH 7.8); 68 mM for 4-aminobutanoate (mutant I50Q, 25°C, pH 7.8); 86 mM for 4-aminobutanoate (mutant E211S, 25°C, pH 7.8); 146 mM for 4-aminobutanoate (mutant E211S/I50H/V80T, 25°C, pH 7.8)
kcat: 0.00023 s-1 for 4-aminobutanoate (mutant E211S/I50H/V80D, 25°C, pH 7.8); 0.0005 s-1 for 4-aminobutanoate (mutant E211S/I50G/C77R, 25°C, pH 7.8); 0.003 s-1 for 4-aminobutanoate (mutant E211S/I50G, 25°C, pH 7.8); 0.004 s-1 for 4-aminobutanoate (mutant E211S/I50Q/G295Y/V241A, 25°C, pH 7.8); 0.0058 s-1 for 4-aminobutanoate (mutant E211S/I50N/V80T, 25°C, pH 7.8); 0.0075 s-1 for 4-aminobutanoate (mutant E211S/I50N/V80D, 25°C, pH 7.8); 0.028 s-1 for 4-aminobutanoate (mutant I50Q/G295Y, 25°C, pH 7.8); 0.106 s-1 for 4-aminobutanoate (mutant E211S/I50H/V80T, 25°C, pH 7.8); 0.25 s-1 for 4-aminobutanoate (mutant E211S/I50G/C77K, 25°C, pH 7.8); 0.56 s-1 for 4-aminobutanoate (mutant E211S, 25°C, pH 7.8); 1.93 s-1 for 4-aminobutanoate (mutant V241A, 25°C, pH 7.8); 13.5 s-1 for 4-aminobutanoate (mutant I50Q, 25°C, pH 7.8); 47.4 s-1 for 4-aminobutanoate (wild-type, 25°C, pH 7.8)
Variants: E211S (crystallization data, decrease in kcat, decrease in Km-value for 2-oxoglutarate); E211S/I50G (drastic decrease in kcat-value); E211S/I50G/C77K (10fold increase in decarboxylation activity); E211S/I50G/C77R (drastic decrease in kcat-value); E211S/I50H/V80D (10fold increase in decarboxylation activity, change of reaction specificity to that of a decarboxylase); E211S/I50H/V80T (decrease in kcat, decrease in Km-value for 2-oxoglutarate); E211S/I50N/V80D (drastic decrease in kcat-value); E211S/I50N/V80T (drastic decrease in kcat-value); E211S/I50Q/G295Y/V241A (drastic decrease in kcat-value); I50Q (crystallization data, decrease in kcat, increase in Km-values); I50Q/G295Y (decrease in kcat, decrease in Km-value for 2-oxoglutarate); V241A (crystallization data, decrease in kcat, decrease in Km-value for 2-oxoglutarate)
Crystal structure: mutant I50Q, V241A, E211S

Yuan, H.; Silverman, R.B. New substrates and inhibitors of gamma-aminobutyric acid aminotransferase containing bioisosteres of the carboxylic acid group: Design, synthesis, and biological activity (2005), Bioorg. Med. Chem., 14, 1331-1338.
Organisms: Sus scrofa
Substrates and products: 1H-tetrazole-5-butanamine + 2-oxoglutarate -> (1H-tetrazol-5-yl)-butyraldehyde + L-glutamate; 1H-tetrazole-5-ethanamine + 2-oxoglutarate -> (1H-tetrazol-5-yl)-acetaldehyd + L-glutamate; 1H-tetrazole-5-propanamine + 2-oxoglutarate -> (1H-tetrazol-5-yl)-propionaldehyde + L-glutamate; 4-aminobutanoate + 2-oxoglutarate -> 4-oxobutanoate + L-glutamate; tetrazole-5-butanamine + 2-oxoglutarate -> ?; tetrazole-5-ethanamine + 2-oxoglutarate -> ?; tetrazole-5-propanamine + 2-oxoglutarate -> ?
Cofactors: pyridoxal 5'-phosphate (dependent)
Inhibitors (-): 1H-tetrazole-5-(alpha-vinyl-propanamine); 4-aminohex-5-enoic acid; tetrazole-5-(alpha-vinyl-propanamine); vigabatrin
Ki: 2.6 mM for 4-aminohex-5-enoic acid; 2.6 mM for vigabatrin (pH 8.5); 5.6 mM for tetrazole-5-(alpha-vinyl-propanamine); 5.6 mM for 1H-tetrazole-5-(alpha-vinyl-propanamine) (pH 8.5)
KM: 2.3 mM for 1H-tetrazole-5-ethanamine (pH 8.5); 2.3 mM for tetrazole-5-ethanamine (at 25°C in 50 mM potassium diphosphate buffer, pH 8.5, containing 2 mM beta-mercaptoethanol); 2.4 mM for 4-aminobutanoate (pH 8.5); 2.4 mM for 1H-tetrazole-5-propanamine (pH 8.5); 2.4 mM for 4-aminobutanoate (at 25°C in 50 mM potassium diphosphate buffer, pH 8.5, containing 2 mM beta-mercaptoethanol); 2.4 mM for tetrazole-5-propanamine (at 25°C in 50 mM potassium diphosphate buffer, pH 8.5, containing 2 mM beta-mercaptoethanol); 8 mM for 1H-tetrazole-5-butanamine (pH 8.5); 8 mM for tetrazole-5-butanamine (at 25°C in 50 mM potassium diphosphate buffer, pH 8.5, containing 2 mM beta-mercaptoethanol)
kcat: 0.26 s-1 for 1H-tetrazole-5-ethanamine (pH 8.5); 0.265 s-1 for tetrazole-5-ethanamine (at 25°C in 50 mM potassium diphosphate buffer, pH 8.5, containing 2 mM beta-mercaptoethanol); 0.477 s-1 for tetrazole-5-propanamine (at 25°C in 50 mM potassium diphosphate buffer, pH 8.5, containing 2 mM beta-mercaptoethanol); 0.48 s-1 for 1H-tetrazole-5-propanamine (pH 8.5); 0.69 s-1 for 1H-tetrazole-5-butanamine (pH 8.5); 0.693 s-1 for tetrazole-5-butanamine (at 25°C in 50 mM potassium diphosphate buffer, pH 8.5, containing 2 mM beta-mercaptoethanol); 0.81 s-1 for 4-aminobutanoate (pH 8.5); 0.817 s-1 for 4-aminobutanoate (at 25°C in 50 mM potassium diphosphate buffer, pH 8.5, containing 2 mM beta-mercaptoethanol)
Source tissue: brain

Voellmy, R.; Leisinger, T. Role of 4-aminobutyrate aminotransferase in the arginine metabolism of Pseudomonas aeruginosa (1976), J. Bacteriol., 128, 722-729.
Organisms: Pseudomonas aeruginosa
Natural substrates and products: enzyme is induced in cells grown on 4-guanidinobutyrate, 4-aminobutyrate, or putrescine as the only carbon and nitrogen source. GABAT functions in the biosynthesis of arginine by converting N2-acetyl-L-glutamate 5-semialdehyde to N2-acetyl-L-ornithine as well as in catabolic reactions during growth on putrescine or 4-guanidinobutyrate but not during growth on arginine
Substrates and products: 4-aminobutanoate + 2-oxoglutarate -> 4-oxobutanoate + L-glutamate (best substrate at pH 9.5 as well as at pH 8.5); cadaverine + 2-oxoglutarate -> L-glutamate + 5-aminopentanal; L-lysine + 2-oxoglutarate -> L-glutamate + (S)-2-amino-6-oxohexanoate (product: i.e. L-2-aminoadipate-6-semialdehyde); L-ornithine + 2-oxoglutarate -> L-glutamate + (S)-2-amino-5-oxopentanoate (product: i.e. L-glutamate-gamma-semialdehyde); putrescine + 2-oxoglutarate -> L-glutamate + 4-aminobutanal
KM: 0.75 mM for 2-oxoglutarate; 1.2 mM for 4-aminobutanoate; 2.5 mM for putrescine; 2.9 mM for L-ornithine
Specific activity: 5.85 µmol/min/mg
Molecular weight: 200000 Da (sucrose density gradient centrifugation)

Storici, P.; De Biase, D.; Bossa, F.; Bruno, S.; Mozzarelli, A.; Peneff, C.; Silverman, R.B.; Schirmer, T. Structures of gamma-aminobutyric acid (GABA) aminotransferase, a pyridoxal 5'-phosphate, and [2Fe-2S] cluster-containing enzyme, complexed with gamma-ethynyl-GABA and with the antiepilepsy drug vigabatrin (2004), J. Biol. Chem., 279, 363-373.
Organisms: Sus scrofa
Cofactors: pyridoxal 5'-phosphate
Metals and ions: Iron (2Fe-2S-cluster)
Inhibitors (-): 4-ethynyl-4-aminobutanoate; vigabatrin
Source tissue: liver
Crystal structure: native form and in complex with inhibitor vigabatrin and with 4-ethynyl-4-aminobutanoate

Sulaiman, S.A.J.; Suliman, F.E.O.; Barghouthi, S. Kinetic studies of the inhibition of GABA-T by gamma-vinyl GABA and taurine (2003), J. Enzyme Inhib. Med. Chem., 18, 297-301.
Organisms: Pseudomonas fluorescens
Substrates and products: 4-aminobutanoate + 2-oxoglutarate -> 4-oxobutanoate + L-glutamate
Inhibitors (-): 4-aminohex-5-enoic acid (i.e. gamma-vinyl GABA, competitive, does not affect transamination process of 2-oxoglutarate); ethylamine-2-sulfonic acid (i.e. taurine, competitive)
Ki: 26 mM for 4-aminohex-5-enoic acid (pH 8.6, 25°C); 68 mM for ethylamine-2-sulfonic acid (pH 8.6, 25°C)
KM: 0.47 mM for 2-oxoglutarate (pH 8.6, 25°C); 0.79 mM for 4-aminobutanoate (pH 8.6, 25°C)

Yoon, C.S.; Kim, D.W.; Jang, S.H.; Lee, B.R.; Choi, H.S.; Choi, S.H.; Kim, S.Y.; An, J.J.; Kwon, O.S.; Kang, T.C.; Won, M.H.; Cho, S.W.; Lee, K.S.; Park, J.; Eum, W.S.; Choi, S.Y. Cysteine-321 of human brain GABA transaminase is involved in intersubunit cross-linking (2004), Mol. Cells, 18, 214-219.
Organisms: Homo sapiens
Substrates and products: 4-aminobutanoate + 2-oxoglutarate -> 4-oxobutanoate + L-glutamate
Inhibitors (-): 5,5'-dithiobis-2-nitrobenzoic acid (95% loss of activity)
Specific activity: 17.5 µmol/min/mg (pH 8.4, 25°C)
Source tissue: brain
Variants: C321M (no enzymic activity, behaves as monomer even in absence of 2-mercaptoethanol); C321S (no enzymic activity, behaves as monomer even in absence of 2-mercaptoethanol)
Subunits: dimer (2 * 50000, SDS-PAGE, presence of 2-mercaptoethanol)
Molecular weight: 50000 Da (2 * 50000, SDS-PAGE, presence of 2-mercaptoethanol); 100000 Da (SDS-PAGE, absence of 2-mercaptoethanol)

Kim, D.W.; Yoon, C.S.; Eum, W.S.; Lee, B.R.; An, J.J.; Lee, S.H.; Lee, S.R.; Ahn, J.Y.; Kwon, O.S.; Kang, T.C.; Won, M.H.; Cho, S.W.; Lee, K.S.; Park, J.; Choi, S.Y. Site-directed mutagenesis of human brain GABA transaminase: lysine-357 is involved in cofactor binding at the active site (2004), Mol. Cells, 18, 314-319.
Organisms: Homo sapiens
Substrates and products: 4-aminobutanoate + 2-oxoglutarate -> 4-oxobutanoate + L-glutamate
Cofactors: pyridoxal 5'-phosphate (K357 is involved in binding)
Specific activity: 17.5 µmol/min/mg (pH 8.4, 25°C)
Source tissue: brain
Variants: K357A (no enzymic activity, even not by addition of exogenous pyridoxal 5-phosphate); K357B (no enzymic activity, even not by addition of exogenous pyridoxal 5-phosphate); K357N (no enzymic activity, even not by addition of exogenous pyridoxal 5-phosphate); K357Q (no enzymic activity, even not by addition of exogenous pyridoxal 5-phosphate)
Subunits: x * 50000, SDS-PAGE
Molecular weight: 50000 Da (x * 50000, SDS-PAGE)
Renaturation: apoenzyme reconstituted with exogenous pyridoxal 5-phosphate almost completely regains catalytic activity

Ansari, M.I.; Lee, R.H.; Chen, S.C.G. A novel senescence-associated gene encoding gamma-aminobutyric acid (GABA):pyruvate transaminase is upregulated during rice leaf senescence (2005), Physiol. Plant., 123, 1-8.
Organisms: Oryza sativa
Substrates and products: 4-aminobutanoate + 2-oxoglutarate -> 4-oxobutanoate + L-glutamate
Specific activity: 1736 µmol/min/mg (pH 8.2, 30°C)
Source tissue: leaf (induction during leaf senescence with highest level at the S3 senescent stage)
Subunits: x * 56474, recombinant protein, calculated; contains a putative mitochondrial targeting sequence and a conserved sequence of pyridoxal 5-phosphate binding domain
Molecular weight: 56474 Da (x * 56474, recombinant protein, calculated)
pH optimum: 8
Temperature optimum: 30 °C
pI: 6.33 (calculated)
Thermal stability: 50 °C (10 min, 20% residual activity)

Choi, S.Y.; Ahn, E.M.; Song, M.C.; Kim, D.W.; Kang, J.H.; Kwon, O.S.; Kang, T.C.; Baek, N.I. In vitro GABA-transaminase inhibitory compounds from the root of Angelica dahurica (2005), Phytother. Res., 19, 839-845.
Organisms: Bos taurus
Inhibitors (-): falcarindiol (active-site directed, irreversible, 23% residual activity at 14 mM, isolate of root of Angelica dahurica); imperatorin (active-site directed, irreversible, 14% residual activity at 14 mM, isolate of root of Angelica dahurica)
Source tissue: brain

Yogeeswari, P.; Sriram, D.; Thirumurugan, R.; Jeewanlal, L.R.; Jit, S.; Ragavendran, J.V.; Kavya, R.; Rakhra, K.; Saraswat, V. Synthesis of N4-(2,4-dimethylphenyl) semicarbazones as 4-aminobutyrate aminotransferase inhibitors (2006), Acta Pharm., 56, 259-272.
Organisms: Pseudomonas fluorescens
Substrates and products: 4-aminobutanoate + 2-oxoglutarate -> 4-oxobutanoate + L-glutamate
Cofactors: pyridoxal 5'-phosphate
Inhibitors (-): (2E)-4-methylpentan-2-one N-(2,4-dimethylphenyl)semicarbazone (57% inhibition at 0.125 mM); (2E)-butan-2-one N-(2,4-dimethylphenyl)semicarbazone (89% inhibition at 0.0625 mM); 2,4-dimethylphenyl semicarbazide hydrochloride (90% inhibition at 0.0625 mM); propan-2-one N-(2,4-dimethylphenyl)semicarbazone (44% inhibition at 0.25 mM)

Ricci, L.; Frosini, M.; Gaggelli, N.; Valensin, G.; Machetti, F.; Sgaragli, G.; Valoti, M. Inhibition of rabbit brain 4-aminobutyrate transaminase by some taurine analogues: a kinetic analysis (2006), Biochem. Pharmacol., 71, 1510-1519.
Organisms: Oryctolagus cuniculus
Substrates and products: 4-aminobutanoate + 2-oxoglutarate -> 4-oxobutanoate + L-glutamate
Cofactors: pyridoxal 5'-phosphate (0.1 mM)
Inhibitors (-): (+/-)piperidine-3-sulfonic acid; 2-Aminobenzenesulfonate; 2-aminoethane phosphonic acid; 2-N-(acetylamino)cyclohexane sulfonic acid; vigabatrin
Ki: 0.32 mM for vigabatrin (competitive inhibition at 37°C); 0.364 mM for (+/-)piperidine-3-sulfonic acid (mixed inhibition at 37°C); 0.434 mM for 2-Aminobenzenesulfonate (competitive inhibition at 37°C); 0.598 mM for 2-N-(acetylamino)cyclohexane sulfonic acid (competitive inhibition at 37°C); 1.01 mM for 2-aminoethane phosphonic acid (competitive inhibition at 37°C)
KM: 12.8 mM for 4-aminobutanoate (at pH 8.4 and 38°C)
Specific activity: 3.4 units/mg in crude brain homogenate and 51.2 units/mg after 15fold purification
Source tissue: brain
Purification: partially

Wang, Z.; Silverman, R.B. Syntheses and evaluation of fluorinated conformationally restricted analogues of GABA as potential inhibitors of GABA aminotransferase (2006), Bioorg. Med. Chem., 14, 2242-2252.
Organisms: Sus scrofa
Substrates and products: 4-aminobutanoate + 2-oxoglutarate -> 4-oxobutanoate + L-glutamate
Cofactors: pyridoxal 5'-phosphate
Inhibitors (-): (+/-)-(1S,2R,4S,5S)-4-amino-6,6-difluorobicyclo[3.1.0]hexane-2-carboxylic acid (10 mM, weak, reversible inhibitor); (+/-)-(1S,2S,4S,5S)-4-amino-6,6-difluorobicyclo[3.1.0]hexane-2-carboxylic acid (10 mM, weak, reversible inhibitor); 3-aminocyclohexanecarboxylic acid (10 mM); 4-amino-5-fluoropentanoic acid (potent irreversible inhibitor); (+/-)-(1S,3S,4S)-3-amino-4-fluorocyclohexanecarboxylic acid and (cis)-3-amino-5,5-difluorocylcohexanecarboxylic acid are no an inhibitors of GABA-AT at a concentration of 10 mM
Source tissue: brain

Enzyme: EC 2.6.1.19: 4-aminobutyrate-2-oxoglutarate transaminase.
Park 1993, Protein: expressed in Escherichia coli
Tokunaga 1979, Protein: streptomycin-bleached mutant strain [Euglena gracilis, Euglena gracilis mutant]
Kim 1997, Protein: expressed in Escherichia coli
Prell 2002, Protein: gabT (Q9AGD3) (VF39) [Rhizobium leguminosarum bv. viciae, Rhizobium leguminosarum bv. viciae VF39]
Kang 2001, Protein: Mongolian gerbil [Meriones unguiculatus]
Liu 2004, Protein: gabT (P22256)
Liu 2005, Protein: gabT (P22256)
Yuan 2005, Names used: GABA-AT; gamma-aminobutyric acid aminotransferase
Voellmy 1976, Names used: GABAT
Storici 2004b, Protein: ABAT (P80147)
Ansari 2005, Protein: OSL2 (Q7XN11)
Ansari 2005, Names used: Osl2
Yogeeswari 2006, Names used: 4-aminobutyrate aminotransferase; gamma-aminobutyrate transaminase
Ricci 2006, Names used: GABA-T
Wang 2006, Names used: GABA-AT; gamma-aminobutyric acid aminotransferase